S-2-pentyl-4-pentynoic hydroxamic acid
Mus musculus, Comparative Toxicogenomics Database, MeSH C513635

S-2-pentyl-4-pentynoic hydroxamic acid results in increased expression of mRNA:
- Aaas, Aacs, Abca3, Abcg1, Abl1, Acss1, Acss2, Adhfe1, Adra2b, Afap1l2, Aff1, Afg3l2, Agl, Ahi1, Akap8l, Aldh1a2, Aldh5a1, Angel1, Ankrd34a, Ankrd34b, Ankrd54, Ano9, Ap3m2, Apbb1, Apcdd1, Apeh, Appl2, Aqp11, Arc, Arhgap8, Arhgef17, Arhgef19, Arid5a, Arl3, Armc2, Armcx2, Armcx3, Asphd2, Atl1, Atp1a3, Barx1, Batf3, Bbs4, Bcl10, Bicdl2, Blvrb, Bmp6, Bmp7, Borcs5, Brca1, C2cd2l, Cacna1b, Cacna1h, Cadm4, Calcoco1, Calr, Carhsp1, Casp9, Cat, Cbln1, Ccdc57, Drc2, Cd209c, Cdc42ep2, Cdk16, Cdk2ap2, Cds1, Cela1, Celsr1, Cep131, Cers6, Chfr, Chga, Chrnb4, Cib1, Cib2, Cited4, Cklf, Clic6, Cnot3, Cnp, Cnst, Col11a1, Col5a3, Cotl1, Cpm, Crabp2, Creb3l1, Creb3l4, Creg1, Crip1, Csrnp2, Cthrc1, Ctns, Cul7, Cwh43, Cx3cl1, Cyb5r3, Cyfip2, Cygb, Cyp2s1, Cyp46a1, Dalrd3, Dap, Dap3, Dapk2, Dcxr, Ddit3, Dedd2, Degs2, Dkkl1, Dmxl2, Dnai4, Dnajc12, Dnm1, Dock9, Dok4, Dpm1, Dtnbp1, Dusp18, Dvl2, Eaf2, Efna3, Eif2ak3, Elof1, Elovl2, Elovl5, Emc9, Ephx1, Eps15l1, Erc1, Esyt1, Ethe1, Evi5l, Faim, Farp2, Fasn, Fbrsl1, Fbxl2, Fbxl20, Fbxl8, Fbxo2, Fez1, Fig4, Foxc2, Frat1, Frmd5, Frmd6, Fstl3, Fthl17e (PMID 21427059)
- Gal3st1, Galnt12, Gamt, Gas2l1, Gch1, Gdpd1, Glb1, Gnaz, Golga5, Gpr153, Gpr160, Gpr161, Gprasp1, Gprin1, Grb14, Grina, Grk5, Grn, Grtp1, Gstt3, Guca1a, H1f0, H2-DMa, H3f3b, H6pd, Hacl1, Hadhb, Hagh, Hap1, Hba-a1, Hcfc2, Hcn3, Hebp1, Hif3a, Hivep3, Hmgn3, Hoxa1, Hpcal1, Hsbp1, Hsd17b8, Hspa1a, Hspa1b, Hspa2, Hvcn1, Hycc1, Icmt, Ier3, Ifi30, Ifnar1, Ift25, Ift27, Ift56, Ift80, Igsf3, Igsf8, Ikbip, Ikbkb, Il11ra2, Inka1, Insl6, Intu, Irf6, Itih5, Itpk1, Itpka, Itprid2, Jakmip1, Josd2, Jund, Katnal1, Kcnk3, Kcnn1, Kdelr3, Kif9, Klhdc8b, Klhl26, Klhl5, Klrg2, Kremen2, Lactb, Lbh, Ldaf1, Ldlrap1, Lgals1, Lin7b, Lmcd1, Lmo7, Lpcat3, Lpin1, Lrr1, Lynx1, Mad2l2, Magee1, Map1lc3b, Map3k11, Map3k6, Map3k9, Mapkap1, Mbd2, Mbd6, Mcoln1, Meig1, Men1, Mgst3, Mib2, Micall1, Micu1, Mindy2, Mlycd, Mmd, Mon1a, Mpc1, Mpv17l, Msx2, Mtarc2, Mycbpap, Myh14, Mylip, Myo5c, N4bp2l1, Narf, Naxe, Ncoa5, Ndst2, Ndufv3, Nfatc4, Nfic, Ngef, Nkd1, Nkx2-5, Nkx3-1, Nme5, Nphp4, Nrdc, Nrip3, Nrtn, Nuak2, Nudt18, Nudt7, Nup188, Nxph3, Nxph4, Osbpl2, Osbpl6, Ostm1, Otud7b, P3h1, Padi2, Padi4, Papss1 (PMID 21427059)
- Paqr4, Parm1, Pbx4, Pcbp3, Pcp4l1, Pdlim4, Pex14, Pex26, Pfkfb2, Phactr3, Phactr4, Phldb1, Phyhipl, Pi4k2a, Pias1, Pigx, Pip5kl1, Plcd3, Pld3, Plekhg6, Plekhh3, Plekho2, Pmvk, Pnpo, Por, Pou2f2, Ppil6, Ppl, Ppm1j, Ppp1r9b, Prickle2, Prkcd, Prmt2, Prph, Prrx2, Prss16, Psmb9, Ptk7, Ptprn, Ptpru, Pura, Pygb, Pygl, Pyy, Qsox2, Rab20, Rab3b, Rab3il1, Rabgef1, Rapgef3, Rasa3, Rasa4, Rasal1, Rasgef1b, Rassf8, Rb1, Reep2, Reep4, Reep5, Rem2, Rere, Rgs10, Rhbdf2, Rilpl2, Ripor1, Ripply3, Rln1, Rnase4, Rnf181, Rnf185, Rnft2, Ropn1l, Rsph3a, Rsph9, Rtn2, Rundc3a, Ryr1, S100a13, Scnn1a, Scrn1, Sdf2l1, Sec11c, Sec63, Septin4, Serinc2, Sesn3, Sez6l2, Sgcb, Sgsm1, Sgta, Sgtb, Sh2d3c, Sh3bp4, Shpk, Shroom3, Siae, Sirt2, Sirt7, Slc17a7, Slc25a23, Slc35h1, Slc35e3, Slc35e4, Slc44a2, Slc46a3, Slc4a2, Slc5a5, Slco4a1, Smap2, Smarca2, Smtnl2, Snrk, Snx31, Sox10, Spa17, Spire2, Spsb4, Sptan1, Sptb, Sptlc2, St3gal5, St6galnac4, St8sia5, Stac2, Stag3, Stard13, Stard3nl, Stat3, Stat5a, Stk10, Stk38l, Svbp, Syn1, Synpo2, Tango2, Tars3, Tbc1d23, Tbc1d2b, Tbc1d8, Tcaf2, Tcf19, Tcp11l2, Tec, Tecpr1, Tesc, Tex15, Tgm1, Timp3, Tm2d2, Tm7sf2 (PMID 21427059)
- Tmem107, Tmem184b, Tmem192, Tmem221, Tmem53, Tmem63a, Tmem86a, Tnfaip8l1, Tnip2, Tnni3, Tns2, Tppp3, Tradd, Trafd1, Trak1, Trim28, Trim62, Triobp, Trnp1, Trp53inp2, Tsc2, Tspan13, Tspyl4, Ttbk2, Ttc9b, Tuft1, Tulp3, Txndc16, Uap1, Ube2h, Uchl1, Usf2, Usp2, Usp25, Vasp, Vkorc1, Vps4a, Wdr19, Wdr62, Wfs1, Wipi1, Wnk2, Wnt3a, Wrap53, Ybx2, Zbtb8b, Zcchc12, Zcchc18, Zcchc24, Zfp444, Zkscan14, Zmym3 (PMID 21427059)

S-2-pentyl-4-pentynoic hydroxamic acid results in decreased expression of mRNA:
- Aass, Abca2, Abcb8, Abi1, Abl2, Acsl5, Aen, Angel2, Angptl4, Ankrd17, Anp32b, Apaf1, Arid1a, Arid2, Arl4a, Armc10, Arv1, Atf1, Atrx, Azin1, Bag2, Baz1b, Bcl7b, Bcor, Bend5, Bmpr1a, Bpnt1, Bptf, Bub1b, Casd1, Cbfb, Cbr3, Ccdc43, Ccdc47, Ccnl1, Cd2bp2, Cdc27, Cdc42se1, Cdca5, Cdca7, Cdk2ap1, Cdk6, Cdv3, Cebpz, Cep41, Cep43, Cept1, Cflar, Chmp3, Clk4, Cnbp, Cnot9, Cntf, Coil, Cpsf7, Cr1l, Crebzf, Csnk1d, Csnk2a1, Cstf2, Ctcf, Cul1, Cxcl12, Cyp4f16, Cysltr1, Ddx3x, Deaf1, Dedd, Dlc1, Dleu7, Dlg5, Dnajb12, Dnmt3b, Dph2, Dph5, Dph7, Dppa2, Dtwd1, Duxbl1, Dyrk3, Efs, Eif3a, Eif4a1, Eif5, Elavl2, Enah, Epc1, Epc2, Eri2, Etv5, Eva1a, Exo1, F2r, F2rl1, Fads2, Fasn, Fbxo28, Fgf15, Fgf4, Folr1, Foxd3, Fstl1, Fut9, Fuz, Gabpb1, Gadd45a, Gadd45g, Gadd45gip1, Gar1, Gas2, Gas5, Gdf3, Ggps1, Gja1, Gjb3, Gnl3, Golt1b, Grwd1, Gtf2i, Gtf3c6, Gtpbp4, Gtsf1l, Guf1, Hipk2, Hmgxb4, Hnrnpa1, Hnrnpr, Hsd3b7, Hspd1, Igfbp3, Ing5, Ints12, Ints2, Intu, Ip6k1, Itfg2, Jarid2, Jmjd6, Kat5, Kbtbd4, Kcnk1, Kctd15, Kctd5, Kdm6a, Kdm8, Keap1, Kif2c, Klf3, Kpna1, Lancl2 (PMID 21427059)
- Lck, Lefty1, Lix1, Lrrc2, Lrrc34, Map3k7, Map4k5, Mapk8, Mapre1, Marcks, Mat2a, Mdm4, Meaf6, Mettl21a, Mkks, Mmp14, Mphosph9, Mpped2, Mre11a, Mrps2, Mrps30, Msl1, Msl2, Msrb2, Myo1f, Hemk2, Nbn, Nefl, Nfyc, Nhlrc2, Nif3l1, Nkap, Nme3, Nolc1, Nop58, Nr0b1, Nrf1, Nsmaf, Nubp1, Nudt1, Nudt3, Nup50, Nup54, Oga, Orc5, Otx2, Paics, Palld, Pank1, Papola, Pced1b, Pcolce2, Pde7a, Pdgfc, Pex12, Phax, Phf23, Piga, Pip4p2, Pitpnb, Plekha3, Pnrc2, Polr3d, Pon2, Pop7, Ppp1r12a, Ppp1r8, Ppp2r2a, Ppp2r2d, Ppp2r3c, Pprc1, Prdm5, Prkacb, Prkd3, Pum3, Pus3, Qrsl1, Rab11b, Rab23, Rabl3, Rac1, Rad23b, Rarg, Rbbp9, Rbm15b, Rbm25, Rbm4b, Rbmxl1, Rbpj, Ripk1, Rnf17, Rpf2, Rpp25, Rpusd4, Rrm2, Rrs1, Rsrc2, Rwdd2b, Rybp, Sall1, Sall4, Sass6, Sec61a2, Seh1l, Senp6, Setmar, Sfmbt2, Sirt1, Ska2, Slc20a2, Slc25a26, Slc30a7, Slc38a1, Slc40a1, Smarce1, Socs2, Son, Sp1, Spin1, Spry2, Spry4, Srek1, Srsf10, Srsf2, Stag1, Sulf1, Supt20, Suv39h1, Suv39h2, Syncrip, Tagap, Tbl1xr1, Tcof1, Tdrd3, Tgif1, Thrap3, Tia1, Tlcd1, Tle4, Tm9sf4, Tmem186, Tmem209, Tmem254, Tmem97, Tmpo, Tnrc6a, Tor1aip1, Tpst1, Trh, Trim59 (PMID 21427059)
- Trim71, Trub2, Tut1, Txnl4a, Ube2e3, Ubl4a, Ubxn8, Utf1, Utp20, Utp23, Vcl, Wac, Wars2, Wdr33, Wdr4, Wdr43, Wdr77, Xpo5, Xrcc2, Yap1, Yars2, Yju2, Ythdf2, Zcchc10, Zdhhc3, Zeb1, Zfp105, Zfp207, Zfp24, Zfp280d, Zfp407, Zfp433, Zfp462, Zfp532, Zfp566, Zfp628, Zfp64, Zfp777, Zfp830, Zfp84, Zfp873, Zfx, Zic3, Zic5 (PMID 21427059)
